Steps in the reverse cholesterol transport pathway
Lecithin Cholesterol Acyltransferase: An Anti- or Pro-atherogenic Factor?. Xavier Rousset, et al. Curr Atheroscler Rep. ;13(3):249-256. PMC3794709, F1

A model of steps in the reverse cholesterol transport pathway. Step 1, Hepatic and intestinal synthesis of apolipoprotein A-I (apoA-I) and its association with phospholipids and cholesterol by the ATP-bindind cassette A1 (ABCA1) transporter forming nascent pre-β high-density lipoprotein (HDL). Step 2, Efflux of cholesterol from peripheral tissues by ABCA1 and ABCG1 transporters. Step 3, Esterification of cholesterol in HDL by lecithin cholesterol acyl transferase (LCAT) and transformation of nascent HDL into spherical α-HDL. Step 4, Cholesteryl ester transfer protein (CETP)-mediated and phoshpholipid transfer protein (PLTP)-mediated exchange of cholesteryl ester and phospholipids between HDL and low-density lipoprotein (LDL). Step 5, Hepatc uptake of cholesterol from HDL by scavenger receptor B type I (SR-BI) and from LDL by LDL receptor. LPL—lipoprotein lipase; VLDL—very low-density lipoprotein

Automatic matches of the figure's words to Homo sapiens gene names (unchecked): LPL, PLTP, CETP, LDLR, LCAT, ABCA1, ABCG1
